A compound

[Properties]
* Formula: C11H12N2S. HCl
* Exact mass: 240.0488
* Mol weight: 240.75

Name of this compound: Levamisole hydrochloride
KEGG compound C07906

[Comment]
* Same as: D00750

[Cross-references]
* CAS: 16595-80-5
* PubChem: 10108
* ChEBI: 6433
